# VPS50
Organism: Homo sapiens
Identifier: Q96JG6
Protein name: Syndetin

Regulation collected from pathway and interaction resources:
- MYC (Myc proto-oncogene protein) regulates transcription of VPS50 [HTRIdb; PMID 18414489]
- Binding partners, no direction known: VPS51 [HINT, IntAct; PMID 25799061, 26496610, 33961781]; VPS52 [HINT, IntAct; PMID 25799061, 26496610, 33961781]; VPS53 [HINT, IntAct; PMID 25799061, 33961781]

Intercellular roles and location: intracellular, transmembrane